Caption: Schematic overview of a nascent polypeptide entering the ER lumen co-translationally, where it engages folding machinery to obtain its final conformation (folding cycle). Quality control check-point(s) establish the folding status of the poly-peptide which then either proceeds to its final destination or is selectively degraded, either via the dislocation pathway or via a bulk degradation mechanism (e.g. autophagy or lipid droplet formation).
Paper: Protein quality control in the ER: balancing the ubiquitin chequebook. Jasper H.L. Claessen, et al. Trends Cell Biol. ;22(1):22-32. PMC3564647, F1
Pathway figure: Protein quality control in the ER: balancing the ubiquitin chequebook
